source.multivalued (SBML model, repository sybila/biodivine-boolean-models)


Species
- Nodal_In: levels 0-3. Nodal_In is an input node marked with an auto-regulation.
- Lefty_In: levels 0-1. Lefty_In is an input node marked with an auto-regulation.
- Panda: levels 0-1
- Bmp2_4_In: levels 0-2. Bmp2_4_In is an input node marked with an auto-regulation.
- Chordin_In: levels 0-2. Chordin_In is an input node marked with an auto-regulation.
- Tolloid_In: levels 0-1. Tolloid_In is an input node marked with an auto-regulation.
- Admp1_In: levels 0-1. Admp1_In is an input node marked with an auto-regulation.
- Admp2_Trans: levels 0-1
- Wnt_In: levels 0-1. Wnt_In is an input node marked with an auto-regulation.
- Alk4_5_7: levels 0-2
- Smad2_3_4: levels 0-2
- Nodal: levels 0-2
- Bmp2_4: levels 0-2
- Lefty: levels 0-1
- Chordin: levels 0-2
- Admp1: levels 0-1
- Goosecoid: levels 0-1
- FoxA: levels 0-1
- Brachyury: levels 0-1
- Onecut: levels 0-1
- FGFA: levels 0-1
- Repressor_R1: levels 0-1
- Alk1_2_3_6: levels 0-2
- Smad1_4_5_8: levels 0-2
- Tbx2_3: levels 0-1
- IrxA: levels 0-1
- Admp2: levels 0-1
- Frz: levels 0-1
- Glypican5: levels 0-1
- Univin: levels 0-1

Logical rules
- Nodal_In: level 1 if Nodal_In = 1; level 2 if Nodal_In = 2; level 3 if Nodal_In = 3; otherwise 0
   inputs: Nodal_In (activates)
- Lefty_In: level 1 if Lefty_In = 1; otherwise 0
   inputs: Lefty_In (activates)
- Panda: otherwise 0
- Bmp2_4_In: level 1 if Bmp2_4_In = 1; level 2 if Bmp2_4_In = 2; otherwise 0
   inputs: Bmp2_4_In (activates)
- Chordin_In: level 1 if Chordin_In = 1; level 2 if Chordin_In = 2; otherwise 0
   inputs: Chordin_In (activates)
- Tolloid_In: level 1 if Tolloid_In = 1; otherwise 0
   inputs: Tolloid_In (activates)
- Admp1_In: level 1 if Admp1_In = 1; otherwise 0
   inputs: Admp1_In (activates)
- Admp2_Trans: otherwise 0
- Wnt_In: level 1 if Wnt_In = 1; otherwise 0
   inputs: Wnt_In (activates)
- Alk4_5_7: level 1 if Nodal_In = 1 and Lefty_In = 0 and Panda = 0 and Univin = 1 or Nodal_In = 2 and Panda = 0 and Univin = 1; level 2 if Nodal_In = 3 and Univin = 1; otherwise 0
   inputs: Nodal_In (activates), Lefty_In (inhibits), Panda (inhibits), Univin (activates)
- Smad2_3_4: level 1 if Alk4_5_7 = 1 and Smad1_4_5_8 = 0; level 2 if Alk4_5_7 = 2; otherwise 0
   inputs: Alk4_5_7 (activates), Smad1_4_5_8 (inhibits)
- Nodal: level 2 if Smad2_3_4 >= 1; otherwise 0
   inputs: Smad2_3_4 (activates)
- Bmp2_4: level 1 if Smad2_3_4 = 1; level 2 if Smad2_3_4 = 2; otherwise 0
   inputs: Smad2_3_4 (activates)
- Lefty: level 1 if Smad2_3_4 >= 1; otherwise 0
   inputs: Smad2_3_4 (activates)
- Chordin: level 2 if Smad2_3_4 >= 1; otherwise 0
   inputs: Smad2_3_4 (activates)
- Admp1: level 1 if Smad2_3_4 >= 1 and Smad1_4_5_8 = 0; otherwise 0
   inputs: Smad2_3_4 (activates), Smad1_4_5_8 (inhibits)
- Goosecoid: level 1 if Smad2_3_4 >= 1; otherwise 0
   inputs: Smad2_3_4 (activates)
- FoxA: level 1 if FoxA = 0 and Brachyury = 1 and Repressor_R1 = 0 or FoxA = 1 and Repressor_R1 = 0; otherwise 0
   inputs: FoxA (activates), Brachyury (activates), Repressor_R1 (inhibits)
- Brachyury: level 1 if FoxA = 0 and Repressor_R1 = 0 or FoxA = 1; otherwise 0
   inputs: FoxA (activates), Repressor_R1 (inhibits)
- Onecut: level 1 if Smad2_3_4 = 0 and Goosecoid = 0 and IrxA = 0; otherwise 0
   inputs: Smad2_3_4 (inhibits), Goosecoid (inhibits), IrxA (inhibits)
- FGFA: level 1 if Smad2_3_4 = 0 and Smad1_4_5_8 <= 1; otherwise 0
   inputs: Smad2_3_4 (inhibits), Smad1_4_5_8 (inhibits)
- Repressor_R1: level 1 if Goosecoid = 0; otherwise 0
   inputs: Goosecoid (inhibits)
- Alk1_2_3_6: level 1 if Bmp2_4_In = 0 and Chordin_In = 0 and Admp2_Trans = 1 or Bmp2_4_In = 0 and Chordin_In = 1 and Tolloid_In = 1 and Admp2_Trans = 1 or Bmp2_4_In = 1 and Chordin_In = 0 and Admp1_In = 0 and Admp2_Trans = 1 or Bmp2_4_In = 1 and Chordin_In = 0 and Admp1_In = 1 or Bmp2_4_In = 1 and Chordin_In = 1 and Tolloid_In = 1 and Admp1_In = 0 and Admp2_Trans = 1 or Bmp2_4_In = 1 and Chordin_In = 1 and Tolloid_In = 1 and Admp1_In = 1; level 2 if Bmp2_4_In = 2; otherwise 0
   inputs: Bmp2_4_In (activates), Chordin_In (inhibits), Tolloid_In (activates), Admp1_In (activates), Admp2_Trans (activates)
- Smad1_4_5_8: level 1 if Smad2_3_4 = 2 and Alk1_2_3_6 = 2; level 2 if Smad2_3_4 = 0 and Alk1_2_3_6 >= 1 or Smad2_3_4 = 1 and Alk1_2_3_6 = 2; otherwise 0
   inputs: Smad2_3_4 (inhibits), Alk1_2_3_6 (activates)
- Tbx2_3: level 1 if Smad1_4_5_8 = 2; otherwise 0
   inputs: Smad1_4_5_8 (activates)
- IrxA: level 1 if Tbx2_3 = 1; otherwise 0
   inputs: Tbx2_3 (activates)
- Admp2: level 1 if Smad1_4_5_8 <= 1 and Frz = 1 or Smad1_4_5_8 = 2; otherwise 0
   inputs: Smad1_4_5_8 (activates), Frz (activates)
- Frz: level 1 if Wnt_In = 1; otherwise 0
   inputs: Wnt_In (activates)
- Glypican5: level 1 if Smad1_4_5_8 = 2; otherwise 0
   inputs: Smad1_4_5_8 (activates)
- Univin: level 1 if Smad1_4_5_8 <= 1; otherwise 0
   inputs: Smad1_4_5_8 (inhibits)